Dihydrolipoyllysine-residue succinyltransferase component of 2-oxoglutarate dehydrogenase complex, mitochondrial (gene DLST, UniProt P36957, HMDBP00939, locus 14q24.3); also called 2-oxoglutarate dehydrogenase complex component E2, Dihydrolipoamide succinyltransferase component of 2-oxoglutarate dehydrogenase complex, E2K, OGDC-E2

Organism: Homo sapiens
Type: enzyme
EC: 2.3.1.61
Location: Mitochondrion
General function: Involved in acyltransferase activity
Specific function: The 2-oxoglutarate dehydrogenase complex catalyzes the overall conversion of 2-oxoglutarate to succinyl-CoA and CO(2). It contains multiple copies of 3 enzymatic components: 2-oxoglutarate dehydrogenase (E1), dihydrolipoamide succinyltransferase (E2) and lipoamide dehydrogenase (E3).
Domains: Biotin_lipoyl (PF00364), 2-oxoacid_dh (PF00198)

Reactions
Succinyl-CoA+enzyme N(6)-(dihydrolipoyl)lysine = Coenzyme A+enzyme N(6)-(S-succinyldihydrolipoyl)lysine (experimental data)
Succinyl-CoA+Enzyme N6-(dihydrolipoyl)lysine = Coenzyme A+[Dihydrolipoyllysine-residue succinyltransferase] S-succinyldihydrolipoyllysine (experimental data; R02570)
Glutaryl-CoA+Enzyme N6-(dihydrolipoyl)lysine = Coenzyme A+[Dihydrolipoyllysine-residue succinyltransferase] S-glutaryldihydrolipoyllysine (experimental data; R02571)

Associated metabolites
Succinyl-CoA; (R)-Lipoic acid; (S)-Succinyldihydrolipoamide; Dihydrolipoamide; S-Glutaryldihydrolipoamide; Glutaryl-CoA; Coenzyme A

Pathways
2-aminoadipic 2-oxoadipic aciduria (SMP00719); 2-ketoglutarate dehydrogenase complex deficiency (SMP00549); Citrate cycle (TCA cycle) (map00020); Citric Acid Cycle (SMP00057); Congenital lactic acidosis (SMP00546); Fumarase deficiency (SMP00547); Glutaminolysis and Cancer (SMP02298); Glutaric Aciduria Type I (SMP00186); Hyperlysinemia I, Familial (SMP00527); Hyperlysinemia II or Saccharopinuria (SMP00528); L-lysine degradation via saccharopine pathway; Lysine degradation (map00310); Lysine degradation (map00310); Mitochondrial complex II deficiency (SMP00548); Pyridoxine dependency with seizures (SMP00571); Pyruvate dehydrogenase deficiency (E2) (SMP00551); Pyruvate dehydrogenase deficiency (E3) (SMP00550); Saccharopinuria/Hyperlysinemia II (SMP00239); The oncogenic action of 2-hydroxyglutarate (SMP02291); The oncogenic action of D-2-hydroxyglutarate in  Hydroxygluaricaciduria (SMP02359); The Oncogenic Action of Fumarate (SMP02295); The oncogenic action of L-2-hydroxyglutarate in  Hydroxygluaricaciduria (SMP02358); The Oncogenic Action of Succinate (SMP02292); Warburg Effect (SMP00654)

Gene Ontology
Biological process: cellular nitrogen compound metabolic process; 2-oxoglutarate metabolic process; L-lysine catabolic process to acetyl-CoA via saccharopine; lysine catabolic process; tricarboxylic acid cycle; NADH metabolic process
Cellular component: mitochondrial matrix; plasma membrane; nucleus; oxoglutarate dehydrogenase complex
Component: protein complex; oxoglutarate dehydrogenase complex; macromolecular complex
Function: transferase activity, transferring acyl groups; transferase activity, transferring acyl groups other than amino-acyl groups; acyltransferase activity; transferase activity; catalytic activity; dihydrolipoyllysine-residue succinyltransferase activity; s-acyltransferase activity; s-succinyltransferase activity
Molecular function: dihydrolipoyllysine-residue succinyltransferase activity
Process: metabolic process; cellular metabolic process; cofactor metabolic process; coenzyme metabolic process; acetyl-coa metabolic process; acetyl-coa catabolic process; tricarboxylic acid cycle

References
PMID 14702039, PMID 15489334, PMID 19608861, PMID 12508121, PMID 19892738, PMID 8268217, PMID 8076640